Dimethylallyl diphosphate biosynthesis in Nautilia profundicola (strain ATCC BAA-1463 / DSM 18972 / AmH)

Class: Isoprenoid biosynthesis

Sub-pathway: dimethylallyl diphosphate from (2E)-4-hydroxy-3-methylbutenyl diphosphate
Step 1 of 1: 4-hydroxy-3-methylbut-2-enyl diphosphate reductase, gene ispH (NAMH_0910), UniProt B9L9K5, EC 1.17.7.4
  isopentenyl diphosphate + 2 oxidized [2Fe-2S]-[ferredoxin] + H2O = (2E)-4-hydroxy-3-methylbut-2-enyl diphosphate + 2 reduced [2Fe-2S]-[ferredoxin] + 2 H(+) [RHEA:24488]
  dimethylallyl diphosphate + 2 oxidized [2Fe-2S]-[ferredoxin] + H2O = (2E)-4-hydroxy-3-methylbut-2-enyl diphosphate + 2 reduced [2Fe-2S]-[ferredoxin] + 2 H(+) [RHEA:24825]
  Cofactors: [4Fe-4S] cluster
  Function: Catalyzes the conversion of 1-hydroxy-2-methyl-2-(E)-butenyl 4-diphosphate (HMBPP) into a mixture of isopentenyl diphosphate (IPP) and dimethylallyl diphosphate (DMAPP). Acts in the terminal step of the DOXP/MEP pathway for isoprenoid precursor biosynthesis.
  Evidence for the pathway: by sequence model
